Suclg2, succinate-Coenzyme A ligase, GDP-forming, beta subunit (Mus musculus)
============================================================

Lipid-related gene in the LIPID MAPS Proteome Database (LMP004782). Gene ID 20917. UniProt Q9Z2I8.

Synonyms: AF171077; AW556404; D6Wsu120e; SCS-betaG
Alternate names: succinyl-CoA ligase [GDP-forming] subunit beta, mitochondrial; succinyl-CoA synthetase beta-G chain; GTP-specific succinyl-CoA synthetase beta subunit
Map Location: 6 D3 6 44.63 cM
EC Number: 6.2.1.4
Catalytic Activity: GTP + succinate + CoA = GDP + phosphate + succinyl-CoA.
Function: Catalyzes the GTP-dependent ligation of succinate and CoA to form succinyl-CoA. {ECO:0000250}.
Pathway: Carbohydrate metabolism; tricarboxylic acid cycle.
Similarity: Belongs to the succinate/malate CoA ligase beta subunit family. {ECO:0000305}.
Similarity: Contains 1 ATP-grasp domain. {ECO:0000255 PROSITE- ProRule:PRU00409}.
Subcellular Location: Mitochondrion.
Subunit: Heterodimer of an alpha and a beta subunit. {ECO:0000250}.
KEGG pathways: Carbon metabolism; Citrate cycle (TCA cycle)
GO function: ATP binding (IEA); GDP binding (IEA); GTP binding (IEA); metal ion binding (IEA); succinate-CoA ligase (GDP-forming) activity (IEA); succinate-semialdehyde dehydrogenase (NAD+) activity (ISA)
GO process: succinate metabolic process (IEA); succinyl-CoA metabolic process (IEA); tricarboxylic acid cycle (IEA)
GO component: mitochondrion (IDA); plasma membrane (IEA); succinate-CoA ligase complex (GDP-forming) (IEA)
Domains: ATP-citrate lyase/succinyl-CoA ligase; ATP-grasp fold; ATP-grasp fold, subdomain 1; ATP-grasp fold, subdomain 2; ATP-grasp fold, succinyl-CoA synthetase-type; Succinyl-CoA synthetase, beta subunit; Succinyl-CoA synthetase, beta subunit, conserved site; Succinyl-CoA synthetase-like